EC 1.15.1.1: superoxide dismutase (BRENDA) (part 25 of 36)
Reaction: 2 superoxide + 2 H+ = O2 + H2O2

Molecular weight (continued):
- 43000 Da (Mn-SOD, gel filtration); Bacteroides fragilis [Gregory 1985]
- 43000 Da (gel filtration); Nostoc sp. [Regelsberger 2004]
- 43000 Da (isoenzyme 2, gel filtration); Crithidia fasciculata [Le Trant 1983]
- 44000 Da (Mn-SOD, gel filtration); Canis lupus familiaris [Ikeda 1995]
- 44000 Da (band II, native PAGE); Paralichthys olivaceus [Wang 2011]
- 44000 Da (gel filtration); Methylobacillus sp., Phanerodontia chrysosporium [Seo 2007, Oeztuerk 1999]
- 45000 Da; Geobacillus stearothermophilus [Cass 1985]
- 45000 Da (dimeric form, gel filtration); Sulfolobus acidocaldarius [Kardinahl 1996]
- 45000 Da (gel filtration); Klebsiella aerogenes [Kim 1991]
- 45000 Da (non-reducing SDS-PAGE); Pseudoalteromonas haloplanktis [Castellano 2006]
- 45000 Da (x * 45000, SDS-PAGE of native protein, x * 34000-38000 and x * 29000-33000, SDS-PAGE of deglycosylated protein); Mesocricetus auratus [Akita 2007]
- 45000 x *17000, recombinant SOD1, SDS-PAGE, x * 45000, recombinant SOD1-Lys7, SDS-PAGE; Beauveria bassiana [Xie 2010]
- 46000 Da; Bacteroides thetaiotaomicron [Beyer 1991]
- 46000 Da (Mn-SOD); Niallia circulans [Lee 1988]
- 46000 Da (gel filtration); Nuphar lutea, Niallia circulans, Pseudoalteromonas haloplanktis, Ulva linza [Salin 1982, Lee 1988, Castellano 2006, Zeinali 2015]
- 46000 Da (isozyme SODI, gel filtration); Triticum aestivum [Lai 2008]
- 46000 Da (native polyacrylamide gel electrophoresis); Amphiprora kufferathii [Hünken 2008]
- 47000 Da; Ginkgo biloba [Beyer 1991]
- 47000 Da (Fe-SOD, gel filtration); Ginkgo biloba [Duke 1985]
- 47100 Da (PAGE); Deinococcus radiophilus [Yun 2004]
- 48000 Da; Mycobacterium sp. [Nam 2011]
- 48000 Da (gel filtration); Gluconobacter cerinus [Tsukuda 1987]
- 48000 Da (mass spectrometry); Marinomonas sp. [Zheng 2006]
- 49300 Da (recombinant His-tagged enzyme, gel filtration); Rhodotorula mucilaginosa [Kan 2017]
- 50000 Da (SODIII, native PAGE); Trypanosoma cruzi [Mateo 2008]
- 50000 Da (gel filtration); Exiguobacterium sp. [Nonaka 2014]
- 50000 Da (recombinant enzyme, gel filtration); Cryptosporidium parvum [Kang 2008]
- 50230 Da (2 * 59000, SDS-PAGE, 2 * 50230, sequence calculation); Geobacillus sp. [Zhu 2013]
- 51500 Da (gel filtration); Deinococcus radiophilus [Yun 2004]
- 52000 Da (Mn-SOD, gel filtration); Spinacia oleracea [Hayakawa 1985]
- 52000 Da (recombinant enzyme, gel filtration); Rhodothermus sp. [Wang 2008]
- 53000 Da (2 * 34589, sequence calculation, 2 * 35000, recombinant His-tagged enzyme, SDS-PAGE, 2 * 34652, recombinant His-tagged enzyme, mass spectrometry, 2 * 53000, recombinant thioredoxin-fusion enzyme, SDS-PAGE); Jatropha curcas [Ou-Yang 2013]
- 54000 Da (PAGE); Vigna unguiculata [Moran 2003]
- 55000 Da (Cu,Zn-SOD, gel filtration); Aspergillus nidulans [Holdom 1996]
- 56000 Da (Mn-SOD, gel filtration); Halomonas halmophila [Sanchez-Moreno 1989b]
- 56000 Da (gel filtration); Aeropyrum pernix [Lee 2011]
- 57000 Da (in solution, gel filtration); Aeropyrum pernix [Nakamura 2011]
- 59000 Da (2 * 59000, SDS-PAGE, 2 * 50230, sequence calculation); Geobacillus sp. [Zhu 2013]
- 59000 Da (native polyacrylamide gel electrophoresis); Amphiprora kufferathii [Hünken 2008]
- 60000 Da (SODII, native PAGE); Trypanosoma cruzi [Mateo 2008]
- 60000 Da (gel filtration); Rattus norvegicus, Radix lethospermi, Aeropyrum pernix [Ishikawa 1987, Haddad 2005, Yamano 1999b]
- 61000 Da (gel filtration); Pyrobaculum aerophilum, Pyrobaculum calidifontis [Whittaker 2000, Amo 2003]
- 62160 Da (sequence calculation); Panax ginseng [Li 2010a]
- 63000 Da (Fe-SOD, gel filtration); Saccharolobus solfataricus [Cannio 2000]
- 63000 Da (gel filtration); Saccharolobus solfataricus [Cannio 2000]
- 64000 Da (gel filtration); uncultured bacterium [He 2007]
- 66000 Da (PAGE, isozyme SODI); Phytomonas sp. [Marin 2004]
- 68000 Da (gel filtration); Thermoascus aurantiacus [Song 2009]
- 68500 Da (Cu,Zn-SOD, gel filtration); Aspergillus terreus [Holdom 1996]
- 69000 Da; Sus scrofa [Orzolek 2013]
- 69000 Da (Cu,Zn-SOD, gel filtration); Aspergillus niger [Holdom 1996]
- 69000 Da (recombinant His-tagged enzyme, gel filtration); Jatropha curcas [Ou-Yang 2013]
- 69130 Da (recombinant His-tagged enzyme, mass spectrometry); Jatropha curcas [Ou-Yang 2013]
- 73000 Da (Mn-SOD, gel filtration); Ascaris suum [Sanchez-Moreno 1989a]
- 76000 Da (recombinant chimera MnSOD-VHb, gel filtration); Homo sapiens [Isarankura-Na-Ayudhya 2010]
- 80000 Da; Mycolicibacterium phlei, Gordonia bronchialis [Beyer 1991]
- 80000 Da (Mn-SOD, gel filtration); Thermus aquaticus [Sato 1977]
- 80000 Da (gel filtration); Methanobrevibacter arboriphilus [Brioukhanov 2006]
- 82000 Da; Thermoplasma acidophilum [Beyer 1991]
- 82000 Da (SodA, gel filtration); Yersinia enterocolitica [Dhar 2013]
- 82000-84000 Da (Mn-SOD, gel filtration, sedimentation equilibrium); Thermus thermophilus [Sato 1978]
- 85000 Da (recombinant His-tagged Mn-SOD, gel filtration); Candida albicans [Lamarre 2001]
- 85000 Da (sedimentation equilibrium, SOD-3); Zea mays [Baum 1981]
- 87000 Da (tetrameric form, gel filtration); Sulfolobus acidocaldarius [Kardinahl 1996]
- 87900 Da (gel filtration); Saccharolobus solfataricus [Ursby 1999]
- 87900 Da (wild-type and mutant enzymes, gel filtration); Saccharolobus solfataricus [Gogliettino 2004]
- 88000 Da (Mn-SOD, gel filtration); Homo sapiens [Isarankura-Na-Ayudhya 2010]
- 88000 Da (Mn-SOD, native PAGE); Aspergillus niger [Dolashki 2008]
- 88000 Da (gel filtration); Homo sapiens [Matsuda 1990]
- 88000 Da (recombinant enzyme, gel filtration); Saccharolobus solfataricus [De Vendittis 2001]
- 89000 Da (sedimentation equilibrium analysis); Rattus norvegicus [Salin 1978]
- 89100 Da (gel filtration); Thermomyces lanuginosus [Li 2005a]
- 90000 Da (SOD-III, gel filtration); Zea mays [Baum 1981]
- 91000 Da; Methanobacterium bryantii [Beyer 1991]
- 91000 Da (Fe-SOD, sedimentation equilibrium analysis); Methanobacterium bryantii [Kirby 1981]
- 92000 Da (Mn-SOD, gel filtration); Pisum sativum [Palma 1998]
- 93000-95000 Da (gel filtration, PAGE); Mizuhopecten yessoensis [Ikebuchi 2006]
- 94000 Da (Mn-SOD, gel filtration); Pisum sativum [Sevilla 1980]
- 94400 Da (gel filtration); Thermochaetoides thermophila [Guo 2008]
- 96000 Da (Mn-SOD gel filtration); Saccharomyces cerevisiae [Ravindranath 1975]
- 96000 Da (enzyme from mitochondria); Saccharomyces cerevisiae [Cass 1985]
- 97000 Da (x * 106000, or x * 97000, SDS-PAGE, differently glycosylated protein forms); Pisum sativum [Gucciardo 2007]
- 98500 Da (recombinant enzyme, sedimentation velocity analysis); Acidilobus saccharovorans [Slutskaya 2012]

pH optimum:
- pH-dependence, overview; Escherichia coli [Cass 1985]
- the inaccessibility of a direct activity assay also excludes determination of a pH- or temperature-optimum; Sulfolobus acidocaldarius [Schaefer 1996]
- 10; Sus scrofa, Oplegnathus fasciatus [Orzolek 2013, Umasuthan 2014]
- 10.1 (Mn-SOD); Ascaris suum [Sanchez-Moreno 1989a]
- 10.2 (Cu,Zn-SOD I and II); Ascaris suum [Sanchez-Moreno 1989a]
- 10.2 (assay at); Allium sativum [Sfaxi 2009]
- 3-4; Rhodotorula mucilaginosa [Kan 2017]
- 3.5-6.5 (100% activity within this range); Haliotis discus [Ekanayake 2006]
- 4 (SodB); Yersinia enterocolitica [Dhar 2013]
- 5; Thermus thermophilus, Stemona tuberosa [Liu 2011, Niyomploy 2013, Niyomploy 2014]
- 5 (recombinant enzyme); Rhodothermus sp. [Wang 2008]
- 5.5; Sonneratia alba [Wang 2013]
- 5.5-10.5; Pseudoalteromonas haloplanktis [Castellano 2006]
- 5.5-7.4 (assay at); Saccharolobus solfataricus [Gogliettino 2004]
- 6; Sonneratia alba [Yang 2015]
- 6 (SodA); Yersinia enterocolitica [Dhar 2013]
- 6 (both wild-type and fusion protein with the N-terminal domain of superoxide dismutase from Geobacillus thermodenitrificans NG80-2); Saccharolobus solfataricus [Li 2016a]
- 6-7.5 (assay at); Escherichia coli [Smolik 2014]
- 6-8 (recombinant His-tagged enzyme); Pisum sativum [Tuteja 2015]
- 6.2; Aspergillus niger [Dolashki 2008]
- 6.5 (Mn-SOD); Geobacillus stearothermophilus [McAdam 1977b]
- 6.5 (recombinant enzyme); Thermochaetoides thermophila [Wakadkar 2010, Zhang 2011]
- 7; Sardinella aurita [Ben Khaled 2014]
- 7 (Cu,Zn-SOD); Scedosporium apiospermum [Lima 2007]
- 7 (assay at); Deinococcus radiodurans, Homo sapiens, Mycobacterium sp., Piper betle [Abreu 2008, Isarankura-Na-Ayudhya 2010, Nam 2011, Liu 2015]
- 7 (isoenzyme I); Solanum lycopersicum [Kwiatowski 1986]
- 7-11; Aspergillus nidulans, Aspergillus niger, Aspergillus flavus, Aspergillus terreus [Holdom 1996]
- 7-11 (native and recombinant Cu,Zn-SOD, activity is pH-independent); Aspergillus fumigatus [Holdom 2000]
- 7-7.5; Mizuhopecten yessoensis [Ikebuchi 2006]
- 7-8 (assay at); Curcuma longa [Kochhar 2008]
- 7.2 (assay at); Deschampsia antarctica [Rojas-Contreras 2015]
- 7.4; Cristaria plicata [Xu 2010]
- 7.4 (assay at); Photobacterium damselae subsp. piscicida, Homo sapiens, Meretrix meretrix [Barnes 1999, Gao 2008, Gao 2012]
- 7.4-8.2 (assay at); Thermus filiformis [Mandelli 2013]
- 7.4-9 (assay at); Homo sapiens [Shrestha 2016]
- 7.5; Thermomyces lanuginosus, Thermochaetoides thermophila, Bacillus sp. (in: Bacteria), Caragana jubata [Li 2005a, Guo 2008, Areekit 2011, Kumar 2016]
- 7.5 (20% residual activity); Haliotis discus [Ekanayake 2006]
- 7.5 (assay at); Acidilobus saccharovorans, Jatropha curcas, Leptopilina boulardi, Leptopilina heterotoma [Slutskaya 2012, Ou-Yang 2013, Colinet 2011]
- 7.5 (recombinant enzyme); Thermoascus aurantiacus [Song 2009]
- 7.6; Cenchrus americanus [Mahanty 2012]
- 7.8; Solanum lycopersicum, Psidium guajava, Kluyveromyces marxianus, Curcuma aromatica [Kumar 2004, Sivaprakasam 2004, Nedeva 2009, Kumar 2014]
- 7.8 (Fe-SOD); Arthrospira platensis [Lumsden 1976]
- 7.8 (Mn-SOD); Arachis hypogaea, Cereibacter sphaeroides [Sulochana 1990, Lumsden 1976]

References:
[Beyer 1991] Beyer, W.; Imlay, J.; Fridovich, I. SODs: varieties and distributions. X-ray crystallography of Mn-SODs and Fe-SODs (1991), Prog. Nucleic Acid Res. Mol. Biol., 40, 221-253.
[Cass 1985] Cass, A.E.G. Superoxide dismutases (1985), Top. Mol. Struct. Biol., 6, 121-156.
[Kim 1991] Kim, S.W.; Lee, S.O.; Lee, T.H. Purification and characterization of superoxide dismutase from Aerobacter aerogenes (1991), Agric. Biol. Chem., 55, 101-108.
[Sulochana 1990] Sulochana, K.N.; Venkaiah, B. Purification of isozymes of superoxide dismutase from groundnut (Arachis hypogea) seedlings (1990), Biochem. Int., 22, 133-140.
[Sanchez-Moreno 1989a] Sanchez-Moreno, M.; Garcia-Ruiz, M.A.; Sanchez-Navas, A.; Monteoliva, M. Physico-chemical characteristics of superoxide dismutase in Ascaris suum (1989), Comp. Biochem. Physiol. B, 92, 737-740.
[Salin 1982] Salin, M.L.; Bridges, S.M. Isolation and characterization of an iron-containing superoxide dismutase from water lily, Nuphar luteum (1982), Plant Physiol., 69, 161-165.
[Kwiatowski 1986] Kwiatowski, J.; Kaniuga, Z. Isolation and characterization of cytosolic and chloroplast isoenzymes of Cu,Zn-superoxide dismutase from tomato leaves and their relationship to other Cu,Zn-superoxide dismutases (1986), Biochim. Biophys. Acta, 874, 99-115.
[Ishikawa 1987] Ishikawa, T.; Hunaiti, A.R.; Piechot, G.; Wolf, B. Isolation and characterization of basic superoxide dismutase consisting of Mr-25,000 subunits in rat liver (1987), Eur. J. Biochem., 170, 317-323.
[Sanchez-Moreno 1989b] Sanchez-Moreno, M.; Monteoliva-Sanchez, M.; Ramoz-Cormenzana, A.; Monteoliva, M. Superoxide dismutase in strains of the genus Flavobacterium: isolation and characterization (1989), Arch. Microbiol., 152, 407-410.
[Matsuda 1990] Matsuda, Y.; Hagashiyama, S.; Kijima, Y.; Suzuki, K.; Kawano, K.; Akiyama, M.; Kawata, S.; Tarui, S.; Deutsch, H.F.; Taniguchi, N. Human liver manganese superoxide dismutase. Purification and crystallization, subunit association and sulfhydryl reactivity (1990), Eur. J. Biochem., 194, 713-720.
[McAdam 1977b] McAdam, M.E.; Lavelle, F.; Fox, R.A.; Fielden, E.M. A pulse-radiolysis study of the manganese-containing superoxide dismutase from Bacillus stearothermophilus (1977), Biochem. J., 165, 81-87.
[Salin 1978] Salin, M.L.; Day, E.D.; Crapo, J.D. Isolation and characterization of a manganese-containing superoxide dismutase from rat liver (1978), Arch. Biochem. Biophys., 187, 223-228.
[Sevilla 1980] Sevilla, F.; Lopez-Gorge, J.; Gomez, M.; del Rio, L.A. Manganese superoxide dismutase from a higher plant. Purification of a new Mn-containing enzyme (1980), Planta, 150, 153-157.
[Tsukuda 1987] Tsukuda, K.; Kido, T.; Ueda, S.; Terakawa, M.; Shimasue, Y.; Soda, K. Isolation and characterization of manganese-containing superoxide dismutase from Gluconobacter cerinus (1987), Agric. Biol. Chem., 51, 3323-3329.
[Lee 1988] Lee, T.H.; Lee, S.O. Purification and properties of superoxide dismutase from Bacillus circulans (1988), Agric. Biol. Chem., 52, 1361-1367.
[Hayakawa 1985] Hayakawa, T.; Kanematsu, S.; Asada, K. Purification and characterization of thylakoid-bound Mn-superoxide dismutase in spinach chloroplasts (1985), Planta, 166, 111-116.
[Baum 1981] Baum, J.A.; Scandalios, J.G. Isolation and characterization of the cytosolic and mitochondrial superoxide dismutases of maize (1981), Arch. Biochem. Biophys., 206, 249-264.
[Ravindranath 1975] Ravindranath, S.D.; Fridovich, I. Isolation and characterization of a manganese-containing superoxide dismutase from yeast (1975), J. Biol. Chem., 250, 6107-6112.
[Sato 1977] Sato, S.; Harris, J.I. Superoxide dismutase from Thermus aquaticus. Isolation and characterisation of manganese and apo enzymes (1977), Eur. J. Biochem., 73, 373-381.
[Le Trant 1983] Le Trant, N.; Meshnick, S.R.; Kitchener, K.; Eaton, J.W.; Cerami, A. Iron-containing superoxide dismutase from Crithidia fasciculata. Purification, characterization, and similarity to Leishmanial and trypanosomal enzymes (1983), J. Biol. Chem., 258, 125-130.
[Gregory 1985] Gregory, E.M. Characterization of the O2-induced manganese-containing superoxide dismutase from Bacteroides fragilis (1985), Arch. Biochem. Biophys., 238, 83-89.
[Duke 1985] Duke, M.V.; Salin, M.L. Purification and characterization of an iron-containing superoxide dismutase from a eucaryote, Ginkgo biloba (1985), Arch. Biochem. Biophys., 243, 305-314.
[Sato 1978] Sato, S.; Nakazawa, K. Purification and properties of superoxide dismutase from Thermus thermophilus HB8 (1978), J. Biochem., 83, 1165-1171.
[Lumsden 1976] Lumsden, J.; Cammack, R.; Hall, D.O. Purification and physicochemical properties of superoxide dismutase from two photosynthetic microorganisms (1976), Biochim. Biophys. Acta, 438, 380-392.
[Kirby 1981] Kirby, T.W.; Lancaster, J.R.; Fridovich, I. Isolation and characterization of the iron-containing superoxide dismutase of Methanobacterium bryantii (1981), Arch. Biochem. Biophys., 210, 140-148.
[Lamarre 2001] Lamarre, C.; LeMay, J.D.; Deslauriers, N.; Bourbonnais, Y. Candida albicans expresses an unusual cytoplasmic manganese-containing superoxide dismutase (SOD3 gene product) upon the entry and during the stationary phase (2001), J. Biol. Chem., 276, 43784-43791.
[Holdom 2000] Holdom, M.D.; Lechenne, B.; Hay, R.J.; Hamilton, A.J.; Monod, M. Production and characterization of recombinant Aspergillus fumigatus Cu,Zn superoxide dismutase and its recognition by immune human sera (2000), J. Clin. Microbiol., 38, 558-562.
[Barnes 1999] Barnes, A.C.; Balebona, M.C.; Horne, M.T.; Ellis, A.E. Superoxide dismutase and catalase in Photobacterium damselae subsp. piscicida and their roles in resistance to reactive oxygen species (1999), Microbiology, 145, 483-494.
[Ikeda 1995] Ikeda, K.; Matsumi, S.; Magara, T.; Nakagawa, S. Purification and characterization of canine manganese superoxide dismutase and its immunohistochemical localization in canine heart compared with that of copper-zinc superoxide dismutase (1995), Int. J. Biochem. Cell Biol., 27, 1257-1265.
[Holdom 1996] Holdom, M.D.; Hay, R.J.; Hamilton, A.J. The Cu,Zn superoxide dismutases of Aspergillus flavus, Aspergillus niger, Aspergillus nidulans, and Aspergillus terreus: purification and biochemical comparison with the Aspergillus fumigatus Cu,Zn superoxide dismutase (1996), Infect. Immun., 64, 3326-3332.
[Palma 1998] Palma, J.M.; Lopez-Huertas, E.; Corpas, F.J.; Sandalio, L.M.; Gomez, M.; Del Rio, L.A. Peroxisomal manganese superoxide dismutase: purification and properties of the isoenzyme from pea leaves (1998), Physiol. Plant., 104, 720-726.
[Cannio 2000] Cannio, R.; D'Angelo, A.; Rossi, M.; Bartolucci, S. A superoxide dismutase from the archaeon Sulfolobus solfataricus is an extracellular enzyme and prevents the deactivation by superoxide of cell-bound proteins (2000), Eur. J. Biochem., 267, 235-243.
[Yun 2004] Yun, Y.S.; Lee, Y.N. Purification and some properties of superoxide dismutase from Deinococcus radiophilus, the UV-resistant bacterium (2004), Extremophiles, 8, 237-242.
[Li 2005a] Li, D.C.; Gao, J.; Li, Y.L.; Lu, J. A thermostable manganese-containing superoxide dismutase from the thermophilic fungus Thermomyces lanuginosus (2005), Extremophiles, 9, 1-6.
[Regelsberger 2004] Regelsberger, G.; Laaha, U.; Dietmann, D.; Ruker, F.; Canini, A.; Grilli-Caiola, M.; Furtmuller, P.G.; Jakopitsch, C.; Peschek, G.A.; Obinger, C. The iron superoxide dismutase from the filamentous cyanobacterium Nostoc PCC 7120. Localization, overexpression, and biochemical characterization (2004), J. Biol. Chem., 279, 44384-44393.
[Haddad 2005] Haddad, N.I.; Yuan, Q. Purification and some properties of Cu,Zn superoxide dismutase from Radix lethospermi seed, kind of Chinese traditional medicine (2005), J. Chromatogr. B, 818, 123-131.
[Kumar 2004] Kumar, S.; Dhillon, S.; Singh, D.; Singh, R. Partial purification and characterization of superoxide dismutase from tomato (Lycopersion esculentum) fruit (2004), J. Food Sci. Nutr., 9, 283-288.
[Marin 2004] Marin, C.; Rodriguez-Gonzalez, I.; Hitos, A.B.; Rosales, M.J.; Dollet, M.; Sanchez-Moreno, M. Purification and characterization of two iron superoxide dismutases of Phytomonas sp. isolated from Euphorbia characias (plant trypanosomatids) (2004), Parasitology, 129, 79-86.
[Sivaprakasam 2004] Sivaprakasam, G.; Singh, D.; Dhillon, S.; Malhotra, S.P.; Ahlawat, T.R.; Singh, R. Purification and characterization of superoxide dismutase from guava (Psidium guajava L.) (2004), Physiol. Mol. Biol. Plants, 10, 59-64.
[Moran 2003] Moran, J.F.; James, E.K.; Rubio, M.C.; Sarath, G.; Klucas, R.V.; Becana, M. Functional characterization and expression of a cytosolic iron-superoxide dismutase from cowpea root nodules (2003), Plant Physiol., 133, 773-782.
[He 2007] He, Y.Z.; Fan, K.Q.; Jia, C.J.; Wang, Z.J.; Pan, W.B.; Huang, L.; Yang, K.Q.; Dong, Z.Y. Characterization of a hyperthermostable Fe-superoxide dismutase from hot spring (2007), Appl. Microbiol. Biotechnol., 75, 367-376.
[Brioukhanov 2006] Brioukhanov, A.L.; Nesatyy, V.J.; Netrusov, A.I. Purification and characterization of Fe-containing superoxide dismutase from Methanobrevibacter arboriphilus strain AZ (2006), Biochemistry (Moscow), 71, 441-447.
[Castellano 2006] Castellano, I.; Di Maro, A.; Ruocco, M.R.; Chambery, A.; Parente, A.; Di Martino, M.T.; Parlato, G.; Masullo, M.; De Vendittis, E. Psychrophilic superoxide dismutase from Pseudoalteromonas haloplanktis: biochemical characterization and identification of a highly reactive cysteine residue (2006), Biochimie, 88, 1377-1389.
[Zheng 2006] Zheng, Z.; Jiang, Y.H.; Miao, J.L.; Wang, Q.F.; Zhang, B.T.; Li, G.Y. Purification and characterization of a cold-active iron superoxide dismutase from a ssychrophilic bacterium, Marinomonas sp. NJ522 (2006), Biotechnol. Lett., 28, 85-88.
[Akita 2007] Akita, K.; Hanaya, T.; Arai, S.; Ohta, T.; Okamoto, I.; Fukuda, S. Purification, identification, characterization, and cDNA cloning of a high molecular weight extracellular superoxide dismutase of hamster that transiently increases in plasma during arousal from hibernation (2007), Comp. Biochem. Physiol. A, 46, 223-232.
[Ekanayake 2006] Ekanayake, P.M.; Kang, H.; De Zyosa, M.; Jee, Y.; Lee, Y.; Lee, J. Molecular cloning and characterization of Mn-superoxide dismutase from disk abalone (Haliotis discus discus) (2006), Comp. Biochem. Physiol. B, 145B, 318-324.
[Ikebuchi 2006] Ikebuchi, M.; Takeuchi, K.; Yamane, T.; Ogikubo, O.; Maeda, T.; Kimura, H.; Ohkubo, I. Primary structure and properties of Mn-superoxide dismutase from scallop adductor muscle (2006), Int. J. Biochem. Cell Biol., 38, 521-532.
[Gucciardo 2007] Gucciardo, S.; Wisniewski, J.P.; Brewin, N.J.; Bornemann, S. A germin-like protein with superoxide dismutase activity in pea nodules with high protein sequence identity to a putative rhicadhesin receptor (2007), J. Exp. Bot., 58, 1161-1171.
[Gogliettino 2004] Gogliettino, M.A.; Tanfani, F.; Scire, A.; Ursby, T.; Adinolfi, B.S.; Cacciamani, T.; De Vendittis, E. The role of Tyr41 and His155 in the functional properties of superoxide dismutase from the archaeon Sulfolobus solfataricus (2004), Biochemistry, 43, 2199-2208.
[Schaefer 1996] Schaefer, T.; Boenisch, H.; Kardinahl, S.; Schmidt, C.; Schaefer, G. Three extremely thermostable proteins from Sulfolobuc and a reappraisal of the 'traffic rules' (1996), Biol. Chem., 377, 505-512.
[De Vendittis 2001] De Vendittis, E.; Ursby, T.; Rullo, R.; Gogliettino, M.A.; Masullo, M.; Bocchini, V. Phenylmethanesulfonyl fluoride inactivates an archaeal superoxide dismutase by chemical modification of a specific tyrosine residue. Cloning, sequencing and expression of the gene coding for Sulfolobus solfataricus superoxide dismutase (2001), Eur. J. Biochem., 268, 1794-1801.
[Ursby 1999] Ursby, T.; Adinolfi, B.S.; Al-Karadaghi, S.; De Vendittis, E.; Bocchini, V. Iron superoxide dismutase from the archaeon Sulfolobus solfataricus: analysis of structure and thermostability (1999), J. Mol. Biol., 286, 189-205.
[Abreu 2008] Abreu, I.A.; Hearn, A.; An, H.; Nick, H.S.; Silverman, D.N.; Cabelli, D.E. The kinetic mechanism of manganese-containing superoxide dismutase from Deinococcus radiodurans: a specialized enzyme for the elimination of high superoxide concentrations (2008), Biochemistry, 47, 2350-2356.
[Lai 2008] Lai, L.S.; Chang, P.C.; Chang, C.T. Isolation and characterization of superoxide dismutase from wheat seedlings (2008), J. Agric. Food Chem., 56, 8121-8129.
[Gao 2008] Gao, F.; Koenitzer, J.R.; Tobolewski, J.M.; Jiang, D.; Liang, J.; Noble, P.W.; Oury, T.D. Extracellular superoxide dismutase inhibits inflammation by preventing oxidative fragmentation of hyaluronan (2008), J. Biol. Chem., 283, 6058-6066.
[Wang 2008] Wang, X.; Yang, H.; Ruan, L.; Liu, X.; Li, F.; Xu, X. Cloning and characterization of a thermostable superoxide dismutase from the thermophilic bacterium Rhodothermus sp. XMH10 (2008), J. Ind. Microbiol. Biotechnol., 35, 133-139.
[Lima 2007] Lima, O.C.; Larcher, G.; Vandeputte, P.; Lebouil, A.; Chabasse, D.; Simoneau, P.; Bouchara, J.P. Molecular cloning and biochemical characterization of a Cu,Zn-superoxide dismutase from Scedosporium apiospermum (2007), Microbes Infect., 9, 558-565.
[Seo 2007] Seo, S.N.; Lee, J.H.; Kim, Y.M. Characterization of an iron- and manganese-containing superoxide dismutase from Methylobacillus sp. strain SK1 DSM 8269 (2007), Mol. Cells, 23, 370-378.
[Dolashki 2008] Dolashki, A.; Abrashev, R.; Stevanovic, S.; Stefanova, L.; Ali, S.A.; Velkova, L.; Hristova, R.; Angelova, M.; Voelter, W.; Devreese, B.; Van Beeumen, J.; Dolashka-Angelova, P. Biochemical properties of Cu/Zn-superoxide dismutase from fungal strain Aspergillus niger 26 (2008), Spectrochim. Acta A. Mol. Biomol. Spectrosc., 71, 975-983.
[Hünken 2008] Hünken, M.; Harder, J.; Kirst, G.O. Epiphytic bacteria on the Antarctic ice diatom Amphiprora kufferathii Manguin cleave hydrogen peroxide produced during algal photosynthesis (2008), Plant Biol., 10, 519-526.
[Sfaxi 2009] Sfaxi, I.H.; Ferraro, D.; Fasano, E.; Pani, G.; Limam, F.; Marzouki, M.N. Inhibitory effects of a manganese superoxide dismutase isolated from garlic (Allium sativum L.) on in vitro tumoral cell growth (2009), Biotechnol. Prog., 25, 257-264.
[Nedeva 2009] Nedeva, T.; Dolashka-Angelova, P.; Moshtanska, V.; Voelter, W.; Petrova, V.; Kujumdzieva, A. Purification and partial characterization of Cu/Zn superoxide dismutase from Kluyveromyces marxianus yeast (2009), J. Chromatogr. B, 877, 3529-3536.
[Song 2009] Song, N.N.; Zheng, Y.; E, S.J.; Li, D.C. Cloning, expression, and characterization of thermostable manganese superoxide dismutase from Thermoascus aurantiacus var. levisporus (2009), J. Microbiol., 47, 123-130.
[Mateo 2008] Mateo, H.; Marin, C.; Perez-Cordon, G.; Sanchez-Moreno, M. Purification and biochemical characterization of four iron superoxide dismutases in Trypanosoma cruzi (2008), Mem. Inst. Oswaldo Cruz, 103, 271-276.
[Guo 2008] Guo, F.X.; Shi-Jin, E.; Liu, S.A.; Chen, J.; Li, D.C. Purification and characterization of a thermostable MnSOD from the thermophilic fungus Chaetomium thermophilum (2008), Mycologia, 100, 375-380.
[Kang 2008] Kang, J.M.; Cheun, H.I.; Kim, J.; Moon, S.U.; Park, S.J.; Kim, T.S.; Sohn, W.M.; Na, B.K. Identification and characterization of a mitochondrial iron-superoxide dismutase of Cryptosporidium parvum (2008), Parasitol. Res., 103, 787-795.
[Kochhar 2008] Kochhar, S.; Kochhar, V.K. Identification and characterization of a super-stable Cu-Zn SOD from leaves of turmeric (Curcuma longa L.) (2008), Planta, 228, 307-318.
[Wakadkar 2010] Wakadkar, S.; Zhang, L.Q.; Li, D.C.; Haikarainen, T.; Dhavala, P.; Papageorgiou, A.C. Expression, purification and crystallization of Chaetomium thermophilum Cu,Zn superoxide dismutase (2010), Acta Crystallogr. Sect. F, 66, 1089-1092.
[Li 2010a] Li, H.Y.; Zhao, Y.; Cao, Y.; Wang, W.N.; Zhao, D.Q. Purification and characterization of a superoxide dismutase from Panax ginseng (2010), Biomed. Chromatogr., 24, 1203-1207.
[Zhang 2011] Zhang, L.Q.; Guo, F.X.; Xian, H.Q.; Wang, X.J.; Li, A.N.; Li, D.C. Expression of a novel thermostable Cu, Zn-superoxide dismutase from Chaetomium thermophilum in Pichia pastoris and its antioxidant properties (2011), Biotechnol. Lett., 33, 1127-1132.
[Wang 2011] Wang, Y.; Osatomi, K.; Nagatomo, Y.; Yoshida, A.; Hara, K. Purification, molecular cloning, and some properties of a manganese-containing superoxide dismutase from Japanese flounder (Paralichthys olivaceus) (2011), Comp. Biochem. Physiol. B, 158, 289-296.
[Xie 2010] Xie, X.; Ying, S.; Feng, M. Characterization of a new Cu/Zn-superoxide dismutase from Beauveria bassiana and two site-directed mutations crucial to its antioxidation activity without chaperon (2010), Enzyme Microb. Technol., 46, 217-222.
[Liu 2011] Liu, J.; Yin, M.; Zhu, H.; Lu, J.; Cui, Z. Purification and characterization of a hyperthermostable Mn-superoxide dismutase from Thermus thermophilus HB27 (2011), Extremophiles, 15, 221-226.
[Nakamura 2011] Nakamura, T.; Torikai, K.; Uegaki, K.; Morita, J.; Machida, K.; Suzuki, A.; Kawata, Y. Crystal structure of the cambialistic superoxide dismutase from Aeropyrum pernix K1 - insights into the enzyme mechanism and stability (2011), FEBS J., 278, 598-609.
[Xu 2010] Xu, H.H.; Ma, H.; Hu, B.Q.; Lowrie, D.B.; Fan, X.Y.; Wen, C.G. Molecular cloning, identification and functional characterization of a novel intracellular Cu-Zn superoxide dismutase from the freshwater mussel Cristaria plicata (2010), Fish Shellfish Immunol., 29, 615-622.
[Isarankura-Na-Ayudhya 2010] Isarankura-Na-Ayudhya, C.; Yainoy, S.; Tantimongcolwat, T.; Buelow, L.; Prachayasittikul, V. Engineering of a novel chimera of superoxide dismutase and Vitreoscilla hemoglobin for rapid detoxification of reactive oxygen species (2010), J. Biosci. Bioeng., 110, 633-637.
[Kardinahl 1996] Kardinahl, S.; Schmidt, C.L.; Petersen, A.; Schaefer, G. Isolation, characterization and crystallization of an iron-superoxide dismutase from the crenarchaeon Sulfolobus acidocaldarius (1996), FEMS Microbiol. Lett., 138, 65-70.
[Whittaker 2000] Whittaker, M.M.; Whittaker, J.W. Recombinant superoxide dismutase from a hyperthermophilic archaeon, Pyrobaculum aerophilium (2000), J. Biol. Inorg. Chem., 5, 402-408.
[Slutskaya 2012] Slutskaya, E.S.; Bezsudnova, E.Y.; Mardanov, A.V.; Safenkova, I.V.; Kleimenov, S.Y.; Chebotareva, N.A.; Gumerov, V.M.; Ravin, N.V.; Skryabin, K.G.; Popov, V.O. Iron-dependent superoxide dismutase from novel thermoacidophilic crenarchaeon Acidilobus saccharovorans: from gene to active enzyme (2012), Biochemistry (Moscow), 77, 1368-1376.
[Ou-Yang 2013] Ou-Yang, C.; Cai, F.; Gao, S.; Niu, B.; Wang, S.; Chen, F. Cloning, overexpression, purification, and characterization of a new iron superoxide dismutase from Jatropha curcas (2013), Biotechnol. Appl. Biochem., 59, 338-345.
[Nonaka 2014] Nonaka, K.; Yoon, K.S.; Ogo, S. Biochemical characterization of psychrophilic Mn-superoxide dismutase from newly isolated Exiguobacterium sp. OS-77 (2014), Extremophiles, 18, 363-373.
[Mahanty 2012] Mahanty, S.; Kaul, T.; Pandey, P.; Reddy, R.A.; Mallikarjuna, G.; Reddy, C.S.; Sopory, S.K.; Reddy, M.K. Biochemical and molecular analyses of copper-zinc superoxide dismutase from a C4 plant Pennisetum glaucum reveals an adaptive role in response to oxidative stress (2012), Gene, 505, 309-317.
[Areekit 2011] Areekit, S.; Kanjanavas, P.; Khawsak, P.; Pakpitchareon, A.; Potivejkul, K.; Chansiri, G.; Chansiri, K. Cloning, expression, and characterization of thermotolerant manganese superoxide dismutase from Bacillus sp. MHS47 (2011), Int. J. Mol. Sci., 12, 844-856.
[Amo 2003] Amo, T.; Atomi, H.; Imanaka, T. Biochemical properties and regulated gene expression of the superoxide dismutase from the facultatively aerobic hyperthermophile Pyrobaculum calidifontis (2003), J. Bacteriol., 185, 6340-6347.
[Yamano 1999b] Yamano, S.; Sako, Y.; Nomura, N.; Maruyama, T. A cambialistic SOD in a strictly aerobic hyperthermophilic archaeon, Aeropyrum pernix (1999), J. Biochem., 126, 218-225.
[Colinet 2011] Colinet, D.; Cazes, D.; Belghazi, M.; Gatti, J.L.; Poirie, M. Extracellular superoxide dismutase in insects: characterization, function, and interspecific variation in parasitoid wasp venom (2011), J. Biol. Chem., 286, 40110-40121.
[Lee 2011] Lee, H.J.; Kwon, H.W.; Koh, J.U.; Lee, D.K.; Moon, J.Y.; Kong, K.H. An efficient method for the expression and reconstitution of thermostable Mn/Fe superoxide dismutase from Aeropyrum pernix K1 (2011), J. Microbiol. Biotechnol., 20, 727-731.
[Nam 2011] Nam, J.S.; Yoon, J.H.; Lee, H.I.; Kim, S.W.; Ro, Y.T. Molecular cloning, purification, and characterization of a superoxide dismutase from a fast-growing Mycobacterium sp. strain JC1 DSM 3803 (2011), J. Microbiol., 49, 399-406.
[Mandelli 2013] Mandelli, F.; Franco Cairo, J.P.; Citadini, A.P.; Buechli, F.; Alvarez, T.M.; Oliveira, R.J.; Leite, V.B.; Paes Leme, A.F.; Mercadante, A.Z.; Squina, F.M. The characterization of a thermostable and cambialistic superoxide dismutase from Thermus filiformis (2013), Lett. Appl. Microbiol., 57, 40-46.
[Gao 2012] Gao, X.; He, C.; Liu, H.; Li, H.; Zhu, D.; Cai, S.; Xia, Y.; Wang, Y.; Yu, Z. Intracellular Cu/Zn superoxide dismutase (Cu/Zn-SOD) from hard clam Meretrix meretrix: its cDNA cloning, mRNA expression and enzyme activity (2012), Mol. Biol. Rep., 39, 10713-10722.
[Dhar 2013] Dhar, M.S.; Gupta, V.; Virdi, J.S. Detection, distribution and characterization of novel superoxide dismutases from Yersinia enterocolitica Biovar 1A (2013), PLoS ONE, 8, e63919.
[Niyomploy 2013] Niyomploy, P.; Boonsombat, R.; Karnchanatat, A.; Sangvanich, P. A superoxide dismutase purified from the roots from Stemona tuberosa (2013), Prep. Biochem. Biotechnol., 12, 663-679.
[Wang 2013] Wang, F.; Wu, Q.; Zhang, Z.; Chen, S.; Zhou, R. Cloning, expression, and characterization of iron superoxide dismutase in Sonneratia alba, a highly salt tolerant mangrove tree (2013), Protein J., 32, 259-265.
[Orzolek 2013] Orzolek, A.; Wysocki, P.; Strzezek, J.; Kordan, W. Superoxide dismutase (SOD) in boar spermatozoa: purification, biochemical properties and changes in activity during semen storage (16?C) in different extenders (2013), Reprod. Biol., 13, 34-40.
[Zhu 2013] Zhu, Y.; Wang, G.; Ni, H.; Xiao, A.; Cai, H. Cloning and characterization of a new manganese superoxide dismutase from deep-sea thermophile Geobacillus sp. EPT3 (2013), World J. Microbiol. Biotechnol., 30, 1347-1357.
[Li 2016a] Li, M.; Zhu, L.; Wang, W. Improving the thermostability and stress tolerance of an archaeon hyperthermophilic superoxide dismutase by fusion with a unique N-terminal domain (2016), Springerplus, 5, 241.
[Oeztuerk 1999] Oeztuerk, R.; Bozkaya, L.; Atav, E.; Saglam, N.; Tarhan, L. Purification and characterization of superoxide dismutase from Phanerochaete chrysosporium (1999), Enzyme Microb. Technol., 25, 392-399 .
[Rojas-Contreras 2015] Rojas-Contreras, J.A.; de la Rosa, A.P.; De Leon-Rodriguez, A. Expression and characterization of a recombinant psychrophilic Cu/Zn superoxide dismutase from Deschampsia antarctica E. Desv. [Poaceae] (2015), Appl. Biochem. Biotechnol., 175, 3287-3296 .
[Smolik 2014] Smolik, A.C.; Bengez-Pudja, L.; Cheng, I.; Mascotti, D.P. Characterization of E. coli manganese superoxide dismutase binding to RNA and DNA (2014), Biochim. Biophys. Acta, 1844, 2251-2256 .
[Ben Khaled 2014] Ben Khaled, H.; Ktari, N.; Siala, R.; Hmidet, N.; Bayoudh, A.; Nasri, M.; Ghorbel, S. A heat-stable Cu/Zn superoxide dismutase from the viscera of sardinelle (Sardinella aurita) purification and biochemical characterization (2014), Biologia (Poland), 69, 1770-1776 .
[Tuteja 2015] Tuteja, N.; Mishra, P.; Yadav, S.; Tajrishi, M.; Baral, S.; Sabat, S.C. Heterologous expression and biochemical characterization of a highly active and stable chloroplastic CuZn-superoxide dismutase from Pisum sativum (2015), BMC Biotechnol., 15, 3-3 .
[Umasuthan 2014] Umasuthan, N.; Bathige, S.D.; Thulasitha, W.S.; Qiang, W.; Lim, B.S.; Lee, J. Characterization of rock bream (Oplegnathus fasciatus) cytosolic Cu/Zn superoxide dismutase in terms of molecular structure, genomic arrangement, stress-induced mRNA expression and antioxidant function (2014), Comp. Biochem. Physiol. B, 176, 18-33 .
[Zeinali 2015] Zeinali, F.; Homaei, A.; Kamrani, E. Sources of marine superoxide dismutases characteristics and applications (2015), Int. J. Biol. Macromol., 79, 627-637 .
[Yang 2015] Yang, E.; Yi, S.; Bai, F.; Niu, D.; Zhong, J.; Wu, Q.; Chen, S.; Zhou, R.; Wang, F. Cloning, characterization and expression pattern analysis of a cytosolic copper/zinc superoxide dismutase (SaCSD1) in a highly salt tolerant mangrove (Sonneratia alba) (2015), Int. J. Mol. Sci., 17, E4 .
[Liu 2015] Liu, Y.C.; Lee, M.R.; Chen, C.J.; Lin, Y.C.; Ho, H.C. Purification of Cu/Zn superoxide dismutase from Piper betle leaf and its characterization in the oral cavity (2015), J. Agric. Food Chem., 63, 2225-2232 .
[Kan 2017] Kan, G.; Wen, H.; Wang, X.; Zhou, T.; Shi, C. Cloning and characterization of iron-superoxide dismutase in Antarctic yeast strain Rhodotorula mucilaginosa AN5 (2017), J. Basic Microbiol., 57, 680-690 .
[Shrestha 2016] Shrestha, P.; Yun, J.H.; Kim, W.T.; Kim, T.Y.; Lee, W. Cloning, purification, and characterization of recombinant human extracellular superoxide dismutase in SF9 insect cells (2016), Mol. Cells, 39, 242-249 .
[Niyomploy 2014] Niyomploy, P.; Boonsombat, R.; Karnchanatat, A.; Sangvanich, P. A superoxide dismutase purified from the roots from Stemona tuberosa (2014), Prep. Biochem. Biotechnol., 44, 663-679 .
[Kumar 2014] Kumar, A.; Kaachra, A.; Bhardwaj, S.; Kumar, S. Copper, zinc superoxide dismutase of Curcuma aromatica is a kinetically stable protein (2014), Process Biochem., 49, 1288-1296 .
[Kumar 2016] Kumar, A.; Sharma, M.; Bhardwaj, P.; Vats, S.; Singh, D.; Kumar, S. Copper, zinc superoxide dismutase from Caragana jubata a thermostable enzyme that functions under a broad pH and temperature window (2016), Process Biochem., 51, 1434-1444 .